Atp6v1e2 (MGI:MGI:1922165)
Organism: Mus musculus
Type: Gene Ontology causal activity model

Annotated activities:
- Atp6v1e2 acts causally upstream of or within proton transmembrane transport [PMID 11872743]
- Atp6v1e2 has proton-transporting ATPase activity, rotational mechanism [PMID 11872743]
Other statements:
- Atp6v1e2 (located in acrosomal vesicle) [PMID 11872743]